Text mining of the figure suggests these Homo sapiens genes: NLRC4, NLRP3, AIM2, IL1B

Caption: Canonical inflammasomes are cytosolic platforms that activate caspase-1 in response to pathogen- or danger- associated molecular patterns. Activation of caspase-1 leads to secretion of IL-1β and IL-18, and pyroptosis. Two domain structures for inflammasome initiator proteins are known. 1) NLRs contain a signaling domain (PYD or CARD), a nucleotide binding oligomerization domain (NOD/NACHT), and a leucine rich repeat (LRR) domain. 2) AIM2 contains a PYD signaling domain and a DNA-binding HIN-200 domain. AIM2 detects cytosolic DNA. NLRP3 detects multiple agonists such as extracellular ATP, bacterial pore-forming toxins, monosodium urate crystals, and cholesterol crystals. NLRC4 detects cytosolic flagellin or T3SS components that have been injected into the cytosol. The NLR or AIM2 signaling domains (PYD or CARD) bind to ASC by homotypic interactions, triggering formation of the ASC focus, which recruits procaspase-1, leading to its activation and processing. The ASC focus also recruits procaspase-8, initiating an apoptotic pathway. NLRC4 can additionally interact directly with caspase-1, resulting only in pyroptosis. The platform(s) that activate caspase-11 in response to cytosolic bacteria remain unknown. Caspase-11 triggers pyroptosis directly, and can also activate the canonical NLRP3-ASC-caspase-1 inflammasome pathway leading to IL-1β and IL-18 processing (denoted by the long curved arrow to NLRP3).
Paper: Inflammasome-mediated pyroptotic and apoptotic cell death, and defense against infection. Youssef Aachoui, et al. Curr Opin Microbiol. ;16(3):319-326. PMC3742712, Figure 2
Pathway figure: Inflammasome-mediated pyroptotic and apoptotic cell death, and defense against infection
